MNXR198246: R07878

Reaction: UDP + Cyanidin 3-O-sophoroside + H(+) = UDP-alpha-D-glucose + Cyanidin 3-O-glucoside
Mass and charge balanced.
Compounds:
- UDP (MNXM1102128; chebi:58223), C9H11N2O12P2, charge -3, SMILES O=C1C=CN([C@@H]2O[C@H](COP(=O)([O-])OP(=O)([O-])[O-])[C@@H](O)[C@H]2O)C(=O)N1
- Cyanidin 3-O-sophoroside (MNXM1368922; seedM:cpd15022), C27H30O16, charge 0, SMILES O=C1C=C(O)C=C2OC(C3=CC=C(O)C(O)=C3)=C(O[C@@H]3O[C@H](CO)[C@@H](O)[C@H](O)[C@H]3O[C@@H]3O[C@H](CO)[C@@H](O)[C@H](O)[C@H]3O)C=C12
- H(+) (MNXM1; mnx:PROTON), H, charge 1, SMILES [H+]
- UDP-alpha-D-glucose (MNXM1364019; chebi:58885), C15H22N2O17P2, charge -2, SMILES O=C1C=CN([C@@H]2O[C@H](COP(=O)([O-])OP(=O)([O-])O[C@H]3O[C@H](CO)[C@@H](O)[C@H](O)[C@H]3O)[C@@H](O)[C@H]2O)C(=O)N1
- Cyanidin 3-O-glucoside (MNXM1371016; seedM:cpd05511), C21H20O11, charge 0, SMILES O=C1C=C(O)C=C2OC(C3=CC=C(O)C(O)=C3)=C(O[C@@H]3O[C@H](CO)[C@@H](O)[C@H](O)[C@H]3O)C=C12
EC numbers: 2.4.1.-

The same reaction in each source database:
- ModelSEED rxn07668 (R07878; UDP-alpha-D-glucose:cyanidin 3-O-glucoside 2''-O-glucosyltransferase): UDP-glucose + Cyanidin 3-O-glucoside = UDP + Cyanidin 3-O-sophoroside
- ModelSEED rxn24664 (RXN-8176.c): Cyanidin 3-O-glucoside + UDP-GLUCOSE = UDP + Cyanidin 3-O-sophoroside
